Pathway: tricarboxylic acid cycle
Organism: Haloferax volcanii (strain ATCC 29605 / DSM 3757 / JCM 8879 / NBRC 14742 / NCIMB 2012 / VKM B-1768 / DS2) (Halobacterium volcanii)

Class: Carbohydrate metabolism

Sub-pathway: isocitrate from oxaloacetate
Step 1 of 2: Citrate synthase, gene citZ (HVO_0466), UniProt D4GS06, EC 2.3.3.16
  oxaloacetate + acetyl-CoA + H2O = citrate + CoA + H(+) [RHEA:16845] PMID:10397837
